Reaction: CMP + a sialyl-Tn antigen = CMP-N-acetylneuraminate + N-Acetyl-alpha-D-galactosaminyl-polypeptide
Not balanced or not checked.
Compounds:
- CMP (MNXM1103302; chebi:60377), C9H12N3O8P, charge -2, SMILES NC1=NC(=O)N([C@@H]2O[C@H](COP(=O)([O-])[O-])[C@@H](O)[C@H]2O)C=C1
- a sialyl-Tn antigen (MNXM12938; metacycM:Sialyl-Tn-Antigen), C22H33N3O15*3, charge -1, SMILES [*]N[C@H](C([*])=O)C([*])O[C@H]1O[C@H](CO[C@]2(C(=O)[O-])C[C@H](O)[C@@H](NC(C)=O)[C@H]([C@H](O)[C@H](O)CO)O2)[C@H](O)[C@H](O)[C@H]1NC(C)=O
- CMP-N-acetylneuraminate (MNXM728327; keggG:G10616)
- N-Acetyl-alpha-D-galactosaminyl-polypeptide (MNXM7559; keggC:C04387), C8H14NO6*, charge 0, SMILES [*]O[C@H]1O[C@H](CO)[C@H](O)[C@H](O)[C@H]1NC(C)=O

The same reaction in each source database:
- KEGG: CMP-N-acetylneuraminate + Tn antigen <=> CMP + Sialyl-Tn antigen

Names: alpha-N-acetylgalactosaminide alpha-2,6-sialyltransferase
EC numbers: 2.4.3.3 (alpha-N-acetylgalactosaminide alpha-2,6-sialyltransferase)
Source identifiers: KEGG R05911
MetaNetX MNXR145797
